Reaction: H2O + 2,4-Dinitrophenyl-alpha-D-glucopyranoside <-> beta-D-Glucose + 2,4-Dinitrophenol (SABIO-RK)
MetaNetX Reaction: MNXR132625

Bacteroides thetaiotaomicron: glucan 1,4-alpha-glucosidase (EC 3.2.1.3), susB (G8JZS4). Source: Divergence of catalytic mechanism within a glycosidase family provides insight into evolution of carbohydrate metabolism by human gut flora (PMID 18848471).
  H2O + 2,4-Dinitrophenyl-alpha-D-glucopyranoside => beta-D-Glucose + 2,4-Dinitrophenol; cofactor Ca2+; rate law Michaelis-Menten; recombinant; pH 6.6, 37 °C; kcat/Km(2,4-Dinitrophenyl-alpha-D-glucopyranoside) 1.997e+06 M^-1 s^-1, concentration(unknown compound) 2e-09 M, concentration(Ca2+) 0.01 M, kcat 280 ± 7 s^-1, Km(2,4-Dinitrophenyl-alpha-D-glucopyranoside) 0.00014 ± 1e-05 M, concentration(2,4-Dinitrophenyl-alpha-D-glucopyranoside) 2e-05 to 0.0008 M
  H2O + 2,4-Dinitrophenyl-alpha-D-glucopyranoside => beta-D-Glucose + 2,4-Dinitrophenol; cofactor Ca2+
  2,4-Dinitrophenyl-alpha-D-glucopyranoside + H2O => beta-D-Glucose + 2,4-Dinitrophenol; cofactor Ca2+
  2,4-Dinitrophenyl-alpha-D-glucopyranoside + H2O => 2,4-Dinitrophenol + beta-D-Glucose; cofactor Ca2+
  H2O + 2,4-Dinitrophenyl-alpha-D-glucopyranoside => 2,4-Dinitrophenol + beta-D-Glucose; cofactor Ca2+